Relations of Homo sapiens PARS2 in HumanCyc, through Pathway Commons
These relations were computed from reaction records, so a cited paper may support only one of the underlying steps.

PARS2 catalyses a step that follows the step catalysed by PYCR1 [PMID 1730675, 9514741, 15779907, 16600630, 16730026, 19648921 and 2 more]; PYCR2 [PMID 2722838, 9514741, 15779907, 16730026, 19648921, 23024808 and 1 more]; PYCR3; SLC36A1 [PMID 12809675]; SLC6A7.
PARS2 catalyses a step that precedes the step catalysed by AK1; AK2; AK3 [PMID 218813, 15779907]; AK4; AK5 [PMID 10215863]; AK7; AK8; AMPD1; AMPD2 [PMID 7646062, 15646034]; AMPD3; NT5C1A [PMID 8967393, 11133996]; NT5C1B; NT5C2; NT5C3A; NT5E.